MNXR158146: heptosyltransferase II LPS core synthesis

Reaction: Heptosyl heptosyl kdo2 lipidA with laurate (MNXM1093170) + ADP (MNXM40333) = Heptosyl kdo2 lipidA with laurate (MNXM1093187) + ADP-L-glycero-beta-D-manno-heptose (MNXM1108522)
Not balanced or not checked.
Compounds:
- Heptosyl heptosyl kdo2 lipidA with laurate (MNXM1093170; biggM:hhlipaB)
- ADP (MNXM40333; chebi:456216), C10H12N5O10P2, charge -3, SMILES NC1=NC=NC2=C1N=CN2[C@@H]1O[C@H](COP(=O)([O-])OP(=O)([O-])[O-])[C@@H](O)[C@H]1O
- Heptosyl kdo2 lipidA with laurate (MNXM1093187; biggM:hlipaB)
- ADP-L-glycero-beta-D-manno-heptose (MNXM1108522; chebi:61506), C17H25N5O16P2, charge -2, SMILES NC1=C2N=CN([C@@H]3O[C@H](COP(=O)([O-])OP(=O)([O-])O[C@@H]4O[C@H]([C@@H](O)CO)[C@@H](O)[C@H](O)[C@@H]4O)[C@@H](O)[C@H]3O)C2=NC=N1

The same reaction in each source database:
- BiGG HEPTB2 (heptosyltransferase II LPS core synthesis): ADP C10H12N5O10P2 + H+ + Heptosyl heptosyl kdo2 lipidA with laurate C122H196N2O51P2 = ADP-L-glycero-D-manno-heptose + Heptosyl kdo2 lipidA with laurate C115H204N2O45P2
